N-Acetylmethionine (cpd01756) in ModelSEED biochemistry

formula C7H12NO3S, charge -1, mass 190.0; SMILES CSCC[C@H](NC(C)=O)C(=O)[O-]; InChIKey XUYPXLNMDZIRQH-LURJTMIESA-M

Synonyms: (2S)-2-acetamido-4-(methylsulfanyl)butanoate; N-acetyl-L-methionine; AcMet(1-); N(alpha)-acetyl-L-methionine; N-Ac-Met(1-); N-Acetyl-L-methionine; N-acetyl-L-methioninate; N-acetylmethioninate

KEGG C02712; MetaCyc CPD0-2015; ChEBI 71670

Formed in:
- H+ [outside] + N-Acetylmethionine [outside] <=> H+ [inside] + N-Acetylmethionine [inside] (rxn12570)
- Acetyl-CoA + L-Methionine <=> CoA + H+ + N-Acetylmethionine (rxn26464)
- H2O + N-Ac-L-methionyl-L-asparaginyl-Protein <=> N-Acetylmethionine + N-terminal-asparagine (rxn44930)
- H2O + N-Ac-L-methionyl-L-glutaminyl-Protein <=> N-Acetylmethionine + L-Glutaminyl-Peptides (rxn46693)
- N(alpha)-acetyl-D-methionine <=> N-Acetylmethionine (rxn54766)
Consumed in:
- H2O + N-Acetylmethionine <=> Acetate + L-Methionine (rxn36656, EC 3.5.1.14)